2-amino-3,4-dimethylimidazo(4,5-f)quinoline
Oryctolagus cuniculus, Comparative Toxicogenomics Database, MeSH C036989

Interactions in context:
- CYP1A1 protein results in increased activity of 2-amino-3,4-dimethylimidazo(4,5-f)quinoline (PMID 1544149)
- CYP1A2 protein results in increased activity of 2-amino-3,4-dimethylimidazo(4,5-f)quinoline (PMID 1544149)
- [CYP3A4 co-treated with Rifampin] affects the activity of 2-amino-3,4-dimethylimidazo(4,5-f)quinoline (PMID 8844805)
